Signaling pathways modulated by SCD1 activity and levels
Sterculic Acid: The Mechanisms of Action beyond Stearoyl-CoA Desaturase Inhibition and Therapeutic Opportunities in Human Diseases. Rafael Peláez, et al. Cells. 2020 Jan;9(1):140. PMC7016617, F2

Signaling pathways modulated by SCD1 activity and levels. Black arrows are signals of cell proliferation or associated with high SCD1 expression or activity, while red arrows are signals linked to cell death or decreased SCD1 expression or activity. Inflammatory pathway is shown in green. SCD1 inhibition reduces the pro-inflammatory environment and nuclear factor kappa-B (NFκB) signaling to reduce cell proliferation, while NFκB signaling activation promotes transcription factors binding to SCD1 promotor and gene expression. The Wnt/β-catenin pathway is related to cell proliferation and it is shown in orange. High SCD1 levels are linked to increased β-catenin signaling and increased levels of wingless-related integration site (Wnt) ligands to induce cell proliferation. Hippo pathway is a β-catenin-related signal cascade, which is associated with cell proliferation, and SCD1 inhibition has been demonstrated to be associated with decreased levels of Hippo target genes. This pathway is shown in dark orange. The SCD1 peptides from proteolytic controlled degradation activate androgen receptor (AR) signaling to promote cell proliferation. This pathway is shown in dark blue. The autophagy cell death pathway is a protein cascade which is upregulated after SCD1 inhibition. Some central elements of this pathway are shown in light blue. The endoplasmic reticulum (ER) stress signal pathway is shown in red. This cascade is linked to misfolded and unfolded proteins to induced cell death. SCD1 inhibition has been linked to the upregulation of the elements of the ER pathway to promote cell death. SCD1 is also ubiquitinated by this pathway to promote protein degradation. However, light ER pathway activation has also been related to cell survival (dashed black arrows). Apoptosis is a programmed cell death shown in grey that is activated after SCD1 inhibitor treatments. Increased ceramides, mitochondrial effector pathway, caspases, and other pathway effectors have been detected after treatments. Ferroptosis is another cell death mechanism (yellow) that has been shown to be activated after SCD1 Inhibition. Finally, SCD1 inhibition has been demonstrated to induce cell cycle arrest in different checkpoints to promote cell death. Molecules in parentheses are SCD1 inhibitors used in the literature to elucidate the SCD1-related pathways.

Automatic matches of the figure's words to Homo sapiens gene names (unchecked): MIR600, NOX4, BAD, ATF6, BAX, ATF4, APC, GSK3B, CTNNB1, AR
